Pathway figure: Recombinant and endogenous ways to produce methylated phospholipids in Escherichia coli
Paper: Recombinant and endogenous ways to produce methylated phospholipids in Escherichia coli. Julia Kleetz, et al. Appl Microbiol Biotechnol. 2021;105(23):8837-8851. PMC8590670, F2

Caption: Different pathways for PC synthesis in bacteria. The PC synthase pathway (purple), methylation pathway (orange), CDP-choline pathway (blue), and acyltransferase pathway (green) are displayed with the corresponding substrates, products, and responsible enzymes. Specific examples of enzymes responsible for the methylation pathway in A. tumefaciens and B. diazoefficiens are displayed in the blue box. Details on the individual enzyme reactions are given in the text. CDP-DAG: cytidine diphosphate diacylglycerol; ser: L-serine; CMP: cytidine monophosphate; PE: phosphatidylethanolamine; MMPE: monomethyl-PE; DMPE: dimethyl-PE; LPC: lyso-PC; GPC: glycerophosphocholine; PC: phosphatidylcholine; cho: choline; P-cho: phosphocholine; Pmt: phospholipid N-methyltransferase; Pcs: PC synthase; CPT: CDP-choline:1,2-DAG choline phosphotransferase; CoA: coenzyme A; AGPAT: 1-acyl-sn-glycerol-3-phosphate acyltransferase
